3-dehydroquinate synthase (gene AROB, UniProt A7I291, HMDBP12881); also called DHQS

Organism: Campylobacter hominis ATCC BAA-381
EC: 4.2.3.4
Specific function: Catalyzes the conversion of 3-deoxy-D-arabino-heptulosonate 7-phosphate (DAHP) to dehydroquinate (DHQ).
Domains: DHQ_synthase (PF01761)

Associated metabolites:
D-Erythrose

Pathways:
Biosynthesis of amino acids (map01230); Biosynthesis of secondary metabolites (map01110); chorismate biosynthesis; Phenylalanine, tyrosine and tryptophan biosynthesis (map00400)

Gene Ontology:
Biological process: cellular amino acid biosynthetic process; aromatic amino acid family biosynthetic process; chorismate biosynthetic process
Cellular component: cytoplasm
Molecular function: nucleotide binding; metal ion binding; 3-dehydroquinate synthase activity